Pathway figure: Scaffolds KSR and Ste5 in MAPK signaling
Paper: How scaffolds shape MAPK signaling: what we know and opportunities for systems approaches. Franziska Witzel, et al. Front Physiol. 2012;3:475. PMC3527831, F1

Caption: The role of scaffolds KSR and Ste5 in MAPK signaling. (A) In quiescent cells an inactive KSR/MEK complex exists in the cytosol. (B) Upon stimulation of the cell, KSR translocates to the cell membrane and forms an active complex with phosphorylated Raf, MEK, ERK. Activated ERK detaches from the scaffold with three outcomes; (1) ERK dimerizes in the cytoplasm where the dimer remains or translocates to the nucleus; (2) ERK translocates to the nucleus; (3) KSR acts as a platform where ERK dimers are assembled and the new complex can interact with substrates in the cytoplasm. (C) Schematic of the yeast mating pheromone response pathway.
